WDHD1: innate immunity interactions
Curated in InnateDB. Organism: Homo sapiens.

- WDHD1 interacts with CTNNB1 (physical association). anti bait coimmunoprecipitation, epithelial cell, colorectal adenocarcinoma cell line, PMID 15525529